A mathematical model (Saccharomyces cerevisiae)

- biomass [extracellular] [extracellular]: symbol s_0464_b; initial 24.5; fixed
- carbon dioxide [extracellular] [extracellular]: symbol s_0472_b; initial 1e-05; fixed; CHEBI:16526
- D-glucose [extracellular] [extracellular]: symbol s_0547_b; initial 11.1; fixed; CHEBI:17634
- ethanol [extracellular] [extracellular]: symbol s_0651_b; initial 24.5; fixed; CHEBI:16236
- H+ [extracellular] [extracellular]: symbol s_0766_b; initial 0.1; fixed; CHEBI:24636
- oxygen [extracellular] [extracellular]: symbol s_1162_b; initial 24.5; fixed; CHEBI:15379
- phosphate [extracellular] [extracellular]: symbol s_1209_b; initial 24.5; fixed; CHEBI:43474
- succinate(2-) [extracellular] [extracellular]: symbol s_1339_b; initial 1; fixed; CHEBI:30031
- sulphate [extracellular] [extracellular]: symbol s_1348_b; initial 42.2; fixed; CHEBI:16189

Reactions
1. 1,3-beta-glucan synthase: UDP-D-glucose [intracellular] [intracellular] <=> (1->3)-beta-D-glucan [intracellular] [intracellular] + H+ [intracellular] [intracellular] + UDP [intracellular] [intracellular]
   modifiers: (1->3)-beta-D-glucan [intracellular] [intracellular], H+ [intracellular] [intracellular], UDP [intracellular] [intracellular], UDP-D-glucose [intracellular] [intracellular]
   rate = intracellular * function_1(Keq_r_0005, Vmax_r_0005, intracellular, kmp_s_0001r_0005, kmp_s_0763_br_0005, kmp_s_1411r_0005, kms_s_1415r_0005, s_0001, s_0763_b, s_1411, s_1415)
   with Keq_r_0005 = 0.331541, Vmax_r_0005 = 6.24684, kmp_s_0001r_0005 = 0.549, kmp_s_0763_br_0005 = 0.549, kmp_s_1411r_0005 = 0.549, kms_s_1415r_0005 = 0.549
   GENE_ASSOCIATION:(YGR032W or YLR342W)
2. 1,4-alpha-glucan branching enzyme: amylose [intracellular] [intracellular] <=> glycogen [intracellular] [intracellular] + water [intracellular] [intracellular]
   modifiers: amylose [intracellular] [intracellular], glycogen [intracellular] [intracellular], water [intracellular] [intracellular]
   rate = intracellular * function_2(Keq_r_0006, Vmax_r_0006, intracellular, kmp_s_0743r_0006, kmp_s_1434_br_0006, kms_s_0438r_0006, s_0438, s_0743, s_1434_b)
   with Keq_r_0006 = 0.6039, Vmax_r_0006 = 1.58399, kmp_s_0743r_0006 = 0.549, kmp_s_1434_br_0006 = 0.549, kms_s_0438r_0006 = 0.549
   GENE_ASSOCIATION:YEL011W
3. 1-(5-phosphoribosyl)-5-[(5-phosphoribosylamino)methylideneamino)imidazole-4-carboxamide isomerase: 1-(5-phospho-D-ribosyl)-5-[(5-phospho-D-ribosylamino)methylideneamino]imidazole-4-carboxamide [intracellular] [intracellular] <=> 5-[(5-phospho-1-deoxy-D-ribulos-1-ylamino)methylideneamino]-1-(5-phospho-D-ribosyl)imidazole-4-carboxamide [intracellular] [intracellular]
   modifiers: 1-(5-phospho-D-ribosyl)-5-[(5-phospho-D-ribosylamino)methylideneamino]imidazole-4-carboxamide [intracellular] [intracellular], 5-[(5-phospho-1-deoxy-D-ribulos-1-ylamino)methylideneamino]-1-(5-phospho-D-ribosyl)imidazole-4-carboxamide [intracellular] [intracellular]
   rate = intracellular * function_3(Keq_r_0008, Vmax_r_0008, intracellular, kmp_s_0315r_0008, kms_s_0079r_0008, s_0079, s_0315)
   with Keq_r_0008 = 1.1, Vmax_r_0008 = 0.13761, kmp_s_0315r_0008 = 0.549, kms_s_0079r_0008 = 0.549
   GENE_ASSOCIATION:YIL020C
4. 1-acyl-sn-gylcerol-3-phosphate acyltransferase: 1-acyl-sn-glycerol 3-phosphate [intracellular] [intracellular] + acyl-CoA [intracellular] [intracellular] <=> coenzyme A [intracellular] [intracellular] + 4 H+ [intracellular] [intracellular] + phosphatidate [intracellular] [intracellular]
   modifiers: 1-acyl-sn-glycerol 3-phosphate [intracellular] [intracellular], acyl-CoA [intracellular] [intracellular], coenzyme A [intracellular] [intracellular], H+ [intracellular] [intracellular], phosphatidate [intracellular] [intracellular]
   rate = intracellular * function_4(Keq_r_0009, Vmax_r_0009, intracellular, kmp_s_0514r_0009, kmp_s_0763_br_0009, kmp_s_1215r_0009, kms_s_0083r_0009, kms_s_0386r_0009, s_0083, s_0386, s_0514, s_0763_b, s_1215)
   with Keq_r_0009 = 0.0999269, Vmax_r_0009 = 0.0421078, kmp_s_0514r_0009 = 0.549, kmp_s_0763_br_0009 = 0.549, kmp_s_1215r_0009 = 0.549, kms_s_0083r_0009 = 0.549, kms_s_0386r_0009 = 0.549
   GENE_ASSOCIATION:YDL052C
5. 2,5-diamino-6-ribitylamino-4(3H)-pyrimidinone 5'-phosphate deaminase: 2,5-diamino-6-(5-phosphono)ribitylamino-4(3H)-pyrimidinone [intracellular] [intracellular] + H+ [intracellular] [intracellular] + water [intracellular] [intracellular] <=> 5-amino-6-(5-phosphoribitylamino)uracil [intracellular] [intracellular] + ammonium [intracellular] [intracellular]
   modifiers: 2,5-diamino-6-(5-phosphono)ribitylamino-4(3H)-pyrimidinone [intracellular] [intracellular], 5-amino-6-(5-phosphoribitylamino)uracil [intracellular] [intracellular], ammonium [intracellular] [intracellular], H+ [intracellular] [intracellular], water [intracellular] [intracellular]
   rate = intracellular * function_5(Keq_r_0014, Vmax_r_0014, intracellular, kmp_s_0319r_0014, kmp_s_0430r_0014, kms_s_0146r_0014, kms_s_0763_br_0014, kms_s_1434_br_0014, s_0146, s_0319, s_0430, s_0763_b, s_1434_b)
   with Keq_r_0014 = 2.00364, Vmax_r_0014 = 0.00605002, kmp_s_0319r_0014 = 0.549, kmp_s_0430r_0014 = 0.549, kms_s_0146r_0014 = 0.549, kms_s_0763_br_0014 = 0.549, kms_s_1434_br_0014 = 0.549
   GENE_ASSOCIATION:YOL066C
6. 2,5-diamino-6-ribosylamino-4(3H)-pyrimidinone 5'-phosphate reductase (NADPH): 2,5-diamino-4-hydroxy-6-(5-phosphoribosylamino)pyrimidine [intracellular] [intracellular] + H+ [intracellular] [intracellular] + NADPH [intracellular] [intracellular] <=> 2,5-diamino-6-(5-phosphono)ribitylamino-4(3H)-pyrimidinone [intracellular] [intracellular] + NADP(+) [intracellular] [intracellular]
   modifiers: 2,5-diamino-4-hydroxy-6-(5-phosphoribosylamino)pyrimidine [intracellular] [intracellular], 2,5-diamino-6-(5-phosphono)ribitylamino-4(3H)-pyrimidinone [intracellular] [intracellular], H+ [intracellular] [intracellular], NADP(+) [intracellular] [intracellular], NADPH [intracellular] [intracellular]
   rate = intracellular * function_6(Keq_r_0015, Vmax_r_0015, intracellular, kmp_s_0146r_0015, kmp_s_1091r_0015, kms_s_0145r_0015, kms_s_0763_br_0015, kms_s_1096r_0015, s_0145, s_0146, s_0763_b, s_1091, s_1096)
   with Keq_r_0015 = 2.00364, Vmax_r_0015 = 0.00605002, kmp_s_0146r_0015 = 0.549, kmp_s_1091r_0015 = 0.549, kms_s_0145r_0015 = 0.549, kms_s_0763_br_0015 = 0.549, kms_s_1096r_0015 = 0.549
   GENE_ASSOCIATION:YBR153W
7. 2-aceto-2-hydroxybutanoate synthase: 2-oxobutanoate [intracellular] [intracellular] + H+ [intracellular] [intracellular] + pyruvate [intracellular] [intracellular] <=> (S)-2-acetyl-2-hydroxybutanoate [intracellular] [intracellular] + carbon dioxide [intracellular] [intracellular]
   modifiers: (S)-2-acetyl-2-hydroxybutanoate [intracellular] [intracellular], 2-oxobutanoate [intracellular] [intracellular], carbon dioxide [intracellular] [intracellular], H+ [intracellular] [intracellular], pyruvate [intracellular] [intracellular]
   rate = intracellular * function_7(Keq_r_0016, Vmax_r_0016, intracellular, kmp_s_0042r_0016, kmp_s_0470r_0016, kms_s_0183r_0016, kms_s_0763_br_0016, kms_s_1277r_0016, s_0042, s_0183, s_0470, s_0763_b, s_1277)
   with Keq_r_0016 = 33.0686, Vmax_r_0016 = 1.15193, kmp_s_0042r_0016 = 0.549, kmp_s_0470r_0016 = 1, kms_s_0183r_0016 = 0.549, kms_s_0763_br_0016 = 0.549, kms_s_1277r_0016 = 0.0605905
   GENE_ASSOCIATION:(YCL009C and YMR108W)
8. 2-aminoadipate transaminase: 2-oxoadipic acid [intracellular] [intracellular] + L-glutamate [intracellular] [intracellular] <=> 2-oxoglutarate [intracellular] [intracellular] + L-2-aminoadipate(2-) [intracellular] [intracellular]
   modifiers: 2-oxoadipic acid [intracellular] [intracellular], 2-oxoglutarate [intracellular] [intracellular], L-2-aminoadipate(2-) [intracellular] [intracellular], L-glutamate [intracellular] [intracellular]
   rate = intracellular * function_8(Keq_r_0018, Vmax_r_0018, intracellular, kmp_s_0185r_0018, kmp_s_0861r_0018, kms_s_0181r_0018, kms_s_0899r_0018, s_0181, s_0185, s_0861, s_0899)
   with Keq_r_0018 = 1.1, Vmax_r_0018 = 1.0241, kmp_s_0185r_0018 = 0.549, kmp_s_0861r_0018 = 0.549, kms_s_0181r_0018 = 0.549, kms_s_0899r_0018 = 0.549
   GENE_ASSOCIATION:
9. 2-deoxy-D-arabino-heptulosonate 7-phosphate synthetase: D-erythrose 4-phosphate(2-) [intracellular] [intracellular] + phosphoenolpyruvate [intracellular] [intracellular] + water [intracellular] [intracellular] <=> 7-phospho-2-dehydro-3-deoxy-D-arabino-heptonic acid [intracellular] [intracellular] + phosphate [intracellular] [intracellular]
   modifiers: 7-phospho-2-dehydro-3-deoxy-D-arabino-heptonic acid [intracellular] [intracellular], D-erythrose 4-phosphate(2-) [intracellular] [intracellular], phosphate [intracellular] [intracellular], phosphoenolpyruvate [intracellular] [intracellular], water [intracellular] [intracellular]
   rate = intracellular * function_9(Keq_r_0021, Vmax_r_0021, intracellular, kmp_s_0356r_0021, kmp_s_1207r_0021, kms_s_0533r_0021, kms_s_1243r_0021, kms_s_1434_br_0021, s_0356, s_0533, s_1207, s_1243, s_1434_b)
   with Keq_r_0021 = 40.5765, Vmax_r_0021 = 1.60931, kmp_s_0356r_0021 = 0.549, kmp_s_1207r_0021 = 0.549, kms_s_0533r_0021 = 0.549, kms_s_1243r_0021 = 0.0271093, kms_s_1434_br_0021 = 0.549
   GENE_ASSOCIATION:YDR035W or (YBR249C or YDR035W)
10. 2-isopropylmalate hydratase: 2-isopropylmalate(2-) [intracellular] [intracellular] <=> 2-isopropylmaleic acid [intracellular] [intracellular] + water [intracellular] [intracellular]
   modifiers: 2-isopropylmalate(2-) [intracellular] [intracellular], 2-isopropylmaleic acid [intracellular] [intracellular], water [intracellular] [intracellular]
   rate = intracellular * function_10(Keq_r_0025, Vmax_r_0025, intracellular, kmp_s_0170r_0025, kmp_s_1434_br_0025, kms_s_0167r_0025, s_0167, s_0170, s_1434_b)
   with Keq_r_0025 = 0.6039, Vmax_r_0025 = 0.764496, kmp_s_0170r_0025 = 0.549, kmp_s_1434_br_0025 = 0.549, kms_s_0167r_0025 = 0.549
   GENE_ASSOCIATION:YGL009C
11. 2-isopropylmalate synthase: 3-methyl-2-oxobutanoate [intracellular] [intracellular] + acetyl-CoA [intracellular] [intracellular] + water [intracellular] [intracellular] <=> 2-isopropylmalate(2-) [intracellular] [intracellular] + coenzyme A [intracellular] [intracellular] + H+ [intracellular] [intracellular]
   modifiers: 2-isopropylmalate(2-) [intracellular] [intracellular], 3-methyl-2-oxobutanoate [intracellular] [intracellular], acetyl-CoA [intracellular] [intracellular], coenzyme A [intracellular] [intracellular], H+ [intracellular] [intracellular], water [intracellular] [intracellular]
   rate = intracellular * function_11(Keq_r_0026, Vmax_r_0026, intracellular, kmp_s_0167r_0026, kmp_s_0514r_0026, kmp_s_0763_br_0026, kms_s_0238r_0026, kms_s_0380r_0026, kms_s_1434_br_0026, s_0167, s_0238, s_0380, s_0514, s_0763_b, s_1434_b)
   with Keq_r_0026 = 1.1, Vmax_r_0026 = 2.2935, kmp_s_0167r_0026 = 0.549, kmp_s_0514r_0026 = 0.549, kmp_s_0763_br_0026 = 0.549, kms_s_0238r_0026 = 0.549, kms_s_0380r_0026 = 0.549, kms_s_1434_br_0026 = 0.549
   GENE_ASSOCIATION:(YNL104C or YOR108W) or YNL104C
12. 2-methylcitrate dehydratase: homocitrate(3-) [intracellular] [intracellular] <=> but-1-ene-1,2,4-tricarboxylic acid [intracellular] [intracellular] + water [intracellular] [intracellular]
   modifiers: but-1-ene-1,2,4-tricarboxylic acid [intracellular] [intracellular], homocitrate(3-) [intracellular] [intracellular], water [intracellular] [intracellular]
   rate = intracellular * function_12(Keq_r_0029, Vmax_r_0029, intracellular, kmp_s_0468r_0029, kmp_s_1434_br_0029, kms_s_0798r_0029, s_0468, s_0798, s_1434_b)
   with Keq_r_0029 = 0.6039, Vmax_r_0029 = 0.731496, kmp_s_0468r_0029 = 0.549, kmp_s_1434_br_0029 = 0.549, kms_s_0798r_0029 = 0.549
   GENE_ASSOCIATION:YDR234W
13. 2-oxo-4-methyl-3-carboxypentanoate decarboxylation: (2S)-2-isopropyl-3-oxosuccinate(2-) [intracellular] [intracellular] + H+ [intracellular] [intracellular] <=> 4-methyl-2-oxopentanoate [intracellular] [intracellular] + carbon dioxide [intracellular] [intracellular]
   modifiers: (2S)-2-isopropyl-3-oxosuccinate(2-) [intracellular] [intracellular], 4-methyl-2-oxopentanoate [intracellular] [intracellular], carbon dioxide [intracellular] [intracellular], H+ [intracellular] [intracellular]
   rate = intracellular * function_13(Keq_r_0031, Vmax_r_0031, intracellular, kmp_s_0297r_0031, kmp_s_0470r_0031, kms_s_0010r_0031, kms_s_0763_br_0031, s_0010, s_0297, s_0470, s_0763_b)
   with Keq_r_0031 = 2.00364, Vmax_r_0031 = 1.0703, kmp_s_0297r_0031 = 0.549, kmp_s_0470r_0031 = 1, kms_s_0010r_0031 = 0.549, kms_s_0763_br_0031 = 0.549
   GENE_ASSOCIATION:YJR148W or YHR208W
14. 3',5'-bisphosphate nucleotidase: adenosine 3',5'-bismonophosphate [intracellular] [intracellular] + water [intracellular] [intracellular] <=> AMP [intracellular] [intracellular] + phosphate [intracellular] [intracellular]
   modifiers: adenosine 3',5'-bismonophosphate [intracellular] [intracellular], AMP [intracellular] [intracellular], phosphate [intracellular] [intracellular], water [intracellular] [intracellular]
   rate = intracellular * function_14(Keq_r_0034, Vmax_r_0034, intracellular, kmp_s_0434r_0034, kmp_s_1207r_0034, kms_s_0397r_0034, kms_s_1434_br_0034, s_0397, s_0434, s_1207, s_1434_b)
   with Keq_r_0034 = 2.52371, Vmax_r_0034 = 0.39732, kmp_s_0434r_0034 = 1.25956, kmp_s_1207r_0034 = 0.549, kms_s_0397r_0034 = 0.549, kms_s_1434_br_0034 = 0.549
   GENE_ASSOCIATION:YOL064C
15. 3,4-dihydroxy-2-butanone-4-phosphate synthase: D-ribulose 5-phosphate [intracellular] [intracellular] <=> 2-hydroxy-3-oxobutyl phosphate [intracellular] [intracellular] + formate [intracellular] [intracellular] + H+ [intracellular] [intracellular]
   modifiers: 2-hydroxy-3-oxobutyl phosphate [intracellular] [intracellular], D-ribulose 5-phosphate [intracellular] [intracellular], formate [intracellular] [intracellular], H+ [intracellular] [intracellular]
   rate = intracellular * function_15(Keq_r_0040, Vmax_r_0040, intracellular, kmp_s_0163r_0040, kmp_s_0689r_0040, kmp_s_0763_br_0040, kms_s_0557r_0040, s_0163, s_0557, s_0689, s_0763_b)
   with Keq_r_0040 = 0.331541, Vmax_r_0040 = 0.00989001, kmp_s_0163r_0040 = 0.549, kmp_s_0689r_0040 = 0.549, kmp_s_0763_br_0040 = 0.549, kms_s_0557r_0040 = 0.549
   GENE_ASSOCIATION:YDR487C
16. 3-dehydroquinate dehydratase: 3-dehydroquinate [intracellular] [intracellular] <=> 3-dehydroshikimate [intracellular] [intracellular] + water [intracellular] [intracellular]
   modifiers: 3-dehydroquinate [intracellular] [intracellular], 3-dehydroshikimate [intracellular] [intracellular], water [intracellular] [intracellular]
   rate = intracellular * function_16(Keq_r_0042, Vmax_r_0042, intracellular, kmp_s_0217r_0042, kmp_s_1434_br_0042, kms_s_0216r_0042, s_0216, s_0217, s_1434_b)
   with Keq_r_0042 = 0.6039, Vmax_r_0042 = 0.731496, kmp_s_0217r_0042 = 0.549, kmp_s_1434_br_0042 = 0.549, kms_s_0216r_0042 = 0.549
   GENE_ASSOCIATION:YDR127W
17. 3-dehydroquinate synthase: 7-phospho-2-dehydro-3-deoxy-D-arabino-heptonic acid [intracellular] [intracellular] <=> 3-dehydroquinate [intracellular] [intracellular] + phosphate [intracellular] [intracellular]
   modifiers: 3-dehydroquinate [intracellular] [intracellular], 7-phospho-2-dehydro-3-deoxy-D-arabino-heptonic acid [intracellular] [intracellular], phosphate [intracellular] [intracellular]
   rate = intracellular * function_17(Keq_r_0043, Vmax_r_0043, intracellular, kmp_s_0216r_0043, kmp_s_1207r_0043, kms_s_0356r_0043, s_0216, s_0356, s_1207)
   with Keq_r_0043 = 0.6039, Vmax_r_0043 = 0.731496, kmp_s_0216r_0043 = 0.549, kmp_s_1207r_0043 = 0.549, kms_s_0356r_0043 = 0.549
   GENE_ASSOCIATION:YDR127W
18. 3-dehydrosphinganine reductase: 3-dehydrosphinganine [intracellular] [intracellular] + 2 H+ [intracellular] [intracellular] + NADPH [intracellular] [intracellular] <=> NADP(+) [intracellular] [intracellular] + sphinganine [intracellular] [intracellular]
   modifiers: 3-dehydrosphinganine [intracellular] [intracellular], H+ [intracellular] [intracellular], NADP(+) [intracellular] [intracellular], NADPH [intracellular] [intracellular], sphinganine [intracellular] [intracellular]
   rate = intracellular * function_18(Keq_r_0044, Vmax_r_0044, intracellular, kmp_s_1091r_0044, kmp_s_1325r_0044, kms_s_0218r_0044, kms_s_0763_br_0044, kms_s_1096r_0044, s_0218, s_0763_b, s_1091, s_1096, s_1325)
   with Keq_r_0044 = 3.64962, Vmax_r_0044 = 0.00279511, kmp_s_1091r_0044 = 0.549, kmp_s_1325r_0044 = 0.549, kms_s_0218r_0044 = 0.549, kms_s_0763_br_0044 = 0.549, kms_s_1096r_0044 = 0.549
   GENE_ASSOCIATION:YBR265W
19. 3-hydroxyacyl-CoA dehydrogenase (3-oxohexacosyl-CoA): 3-oxohexacosanoyl-CoA [intracellular] [intracellular] + H+ [intracellular] [intracellular] + NADH [intracellular] [intracellular] <=> (S)-3-hydroxyhexacosanoyl-CoA [intracellular] [intracellular] + NAD(+) [intracellular] [intracellular]
   modifiers: (S)-3-hydroxyhexacosanoyl-CoA [intracellular] [intracellular], 3-oxohexacosanoyl-CoA [intracellular] [intracellular], H+ [intracellular] [intracellular], NAD(+) [intracellular] [intracellular], NADH [intracellular] [intracellular]
   rate = intracellular * function_19(Keq_r_0057, Vmax_r_0057, intracellular, kmp_s_0046r_0057, kmp_s_1082r_0057, kms_s_0247r_0057, kms_s_0763_br_0057, kms_s_1087r_0057, s_0046, s_0247, s_0763_b, s_1082, s_1087)
   with Keq_r_0057 = 34.7263, Vmax_r_0057 = 3.30332, kmp_s_0046r_0057 = 0.549, kmp_s_1082r_0057 = 1.50326, kms_s_0247r_0057 = 0.549, kms_s_0763_br_0057 = 0.549, kms_s_1087r_0057 = 0.0867353
   GENE_ASSOCIATION:YKR009C
20. 3-hydroxyacyl-CoA dehydrogenase (3-oxohexadecanoyl-CoA): 3-oxopalmitoyl-CoA [intracellular] [intracellular] + H+ [intracellular] [intracellular] + NADH [intracellular] [intracellular] <=> (S)-3-hydroxypalmitoyl-CoA [intracellular] [intracellular] + NAD(+) [intracellular] [intracellular]
   modifiers: (S)-3-hydroxypalmitoyl-CoA [intracellular] [intracellular], 3-oxopalmitoyl-CoA [intracellular] [intracellular], H+ [intracellular] [intracellular], NAD(+) [intracellular] [intracellular], NADH [intracellular] [intracellular]
   rate = intracellular * function_20(Keq_r_0058, Vmax_r_0058, intracellular, kmp_s_0052r_0058, kmp_s_1082r_0058, kms_s_0257r_0058, kms_s_0763_br_0058, kms_s_1087r_0058, s_0052, s_0257, s_0763_b, s_1082, s_1087)
   with Keq_r_0058 = 34.7263, Vmax_r_0058 = 3.30332, kmp_s_0052r_0058 = 0.549, kmp_s_1082r_0058 = 1.50326, kms_s_0257r_0058 = 0.549, kms_s_0763_br_0058 = 0.549, kms_s_1087r_0058 = 0.0867353
   GENE_ASSOCIATION:YKR009C
21. 3-hydroxyacyl-CoA dehydrogenase (3-oxooctadecanoyl-CoA): 3-oxooctadecanoyl-CoA [intracellular] [intracellular] + H+ [intracellular] [intracellular] + NADH [intracellular] [intracellular] <=> 3-hydroxyoctadecanoyl-CoA [intracellular] [intracellular] + NAD(+) [intracellular] [intracellular]
   modifiers: 3-hydroxyoctadecanoyl-CoA [intracellular] [intracellular], 3-oxooctadecanoyl-CoA [intracellular] [intracellular], H+ [intracellular] [intracellular], NAD(+) [intracellular] [intracellular], NADH [intracellular] [intracellular]
   rate = intracellular * function_21(Keq_r_0059, Vmax_r_0059, intracellular, kmp_s_0234r_0059, kmp_s_1082r_0059, kms_s_0254r_0059, kms_s_0763_br_0059, kms_s_1087r_0059, s_0234, s_0254, s_0763_b, s_1082, s_1087)
   with Keq_r_0059 = 34.7263, Vmax_r_0059 = 3.30332, kmp_s_0234r_0059 = 0.549, kmp_s_1082r_0059 = 1.50326, kms_s_0254r_0059 = 0.549, kms_s_0763_br_0059 = 0.549, kms_s_1087r_0059 = 0.0867353
   GENE_ASSOCIATION:YKR009C
22. 3-hydroxyacyl-CoA dehydrogenase (3-oxotetradecanoyl-CoA): 3-oxotetradecanoyl-CoA [intracellular] [intracellular] + H+ [intracellular] [intracellular] + NADH [intracellular] [intracellular] <=> (S)-3-hydroxytetradecanoyl-CoA [intracellular] [intracellular] + NAD(+) [intracellular] [intracellular]
   modifiers: (S)-3-hydroxytetradecanoyl-CoA [intracellular] [intracellular], 3-oxotetradecanoyl-CoA [intracellular] [intracellular], H+ [intracellular] [intracellular], NAD(+) [intracellular] [intracellular], NADH [intracellular] [intracellular]
   rate = intracellular * function_22(Keq_r_0060, Vmax_r_0060, intracellular, kmp_s_0055r_0060, kmp_s_1082r_0060, kms_s_0261r_0060, kms_s_0763_br_0060, kms_s_1087r_0060, s_0055, s_0261, s_0763_b, s_1082, s_1087)
   with Keq_r_0060 = 34.7263, Vmax_r_0060 = 3.30332, kmp_s_0055r_0060 = 0.549, kmp_s_1082r_0060 = 1.50326, kms_s_0261r_0060 = 0.549, kms_s_0763_br_0060 = 0.549, kms_s_1087r_0060 = 0.0867353
   GENE_ASSOCIATION:YKR009C
23. 3-isopropylmalate dehydratase: 2-isopropylmaleic acid [intracellular] [intracellular] + water [intracellular] [intracellular] <=> (2R,3S)-3-isopropylmalate(2-) [intracellular] [intracellular]
   modifiers: (2R,3S)-3-isopropylmalate(2-) [intracellular] [intracellular], 2-isopropylmaleic acid [intracellular] [intracellular], water [intracellular] [intracellular]
   rate = intracellular * function_23(Keq_r_0063, Vmax_r_0063, intracellular, kmp_s_0008r_0063, kms_s_0170r_0063, kms_s_1434_br_0063, s_0008, s_0170, s_1434_b)
   with Keq_r_0063 = 2.00364, Vmax_r_0063 = 0.764505, kmp_s_0008r_0063 = 0.549, kms_s_0170r_0063 = 0.549, kms_s_1434_br_0063 = 0.549
   GENE_ASSOCIATION:YGL009C
24. 3-isopropylmalate dehydrogenase: (2R,3S)-3-isopropylmalate(2-) [intracellular] [intracellular] + NAD(+) [intracellular] [intracellular] <=> (2S)-2-isopropyl-3-oxosuccinate(2-) [intracellular] [intracellular] + H+ [intracellular] [intracellular] + NADH [intracellular] [intracellular]
   modifiers: (2R,3S)-3-isopropylmalate(2-) [intracellular] [intracellular], (2S)-2-isopropyl-3-oxosuccinate(2-) [intracellular] [intracellular], H+ [intracellular] [intracellular], NAD(+) [intracellular] [intracellular], NADH [intracellular] [intracellular]
   rate = intracellular * function_24(Keq_r_0064, Vmax_r_0064, intracellular, kmp_s_0010r_0064, kmp_s_0763_br_0064, kmp_s_1087r_0064, kms_s_0008r_0064, kms_s_1082r_0064, s_0008, s_0010, s_0763_b, s_1082, s_1087)
   with Keq_r_0064 = 0.0348439, Vmax_r_0064 = 1.68189, kmp_s_0010r_0064 = 0.549, kmp_s_0763_br_0064 = 0.549, kmp_s_1087r_0064 = 0.0867353, kms_s_0008r_0064 = 0.549, kms_s_1082r_0064 = 1.50326
   GENE_ASSOCIATION:YCL018W
25. 3-phosphoshikimate 1-carboxyvinyltransferase: 3-phosphoshikimic acid [intracellular] [intracellular] + phosphoenolpyruvate [intracellular] [intracellular] <=> 5-O-(1-carboxyvinyl)-3-phosphoshikimic acid [intracellular] [intracellular] + phosphate [intracellular] [intracellular]
   modifiers: 3-phosphoshikimic acid [intracellular] [intracellular], 5-O-(1-carboxyvinyl)-3-phosphoshikimic acid [intracellular] [intracellular], phosphate [intracellular] [intracellular], phosphoenolpyruvate [intracellular] [intracellular]
   rate = intracellular * function_25(Keq_r_0068, Vmax_r_0068, intracellular, kmp_s_0330r_0068, kmp_s_1207r_0068, kms_s_0267r_0068, kms_s_1243r_0068, s_0267, s_0330, s_1207, s_1243)
   with Keq_r_0068 = 22.2765, Vmax_r_0068 = 1.0241, kmp_s_0330r_0068 = 0.549, kmp_s_1207r_0068 = 0.549, kms_s_0267r_0068 = 0.549, kms_s_1243r_0068 = 0.0271093
   GENE_ASSOCIATION:YDR127W
26. 5,10-methylenetetrahydrofolatereductase (NADPH): 5,10-methylenetetrahydrofolate(2-) [intracellular] [intracellular] + 2 H+ [intracellular] [intracellular] + NADPH [intracellular] [intracellular] <=> 5-methyltetrahydrofolate(2-) [intracellular] [intracellular] + NADP(+) [intracellular] [intracellular]
   modifiers: 5,10-methylenetetrahydrofolate(2-) [intracellular] [intracellular], 5-methyltetrahydrofolate(2-) [intracellular] [intracellular], H+ [intracellular] [intracellular], NADP(+) [intracellular] [intracellular], NADPH [intracellular] [intracellular]
   rate = intracellular * function_26(Keq_r_0093, Vmax_r_0093, intracellular, kmp_s_0328r_0093, kmp_s_1091r_0093, kms_s_0307r_0093, kms_s_0763_br_0093, kms_s_1096r_0093, s_0307, s_0328, s_0763_b, s_1091, s_1096)
   with Keq_r_0093 = 3.64962, Vmax_r_0093 = 0.439232, kmp_s_0328r_0093 = 0.549, kmp_s_1091r_0093 = 0.549, kms_s_0307r_0093 = 0.549, kms_s_0763_br_0093 = 0.549, kms_s_1096r_0093 = 0.549
   GENE_ASSOCIATION:YGL125W
27. acetohydroxy acid isomeroreductase: 2-acetyllactic acid [intracellular] [intracellular] + H+ [intracellular] [intracellular] + NADPH [intracellular] [intracellular] <=> (R)-2,3-dihydroxy-3-methylbutanoate [intracellular] [intracellular] + NADP(+) [intracellular] [intracellular]
   modifiers: (R)-2,3-dihydroxy-3-methylbutanoate [intracellular] [intracellular], 2-acetyllactic acid [intracellular] [intracellular], H+ [intracellular] [intracellular], NADP(+) [intracellular] [intracellular], NADPH [intracellular] [intracellular]
   rate = intracellular * function_27(Keq_r_0111, Vmax_r_0111, intracellular, kmp_s_0018r_0111, kmp_s_1091r_0111, kms_s_0150r_0111, kms_s_0763_br_0111, kms_s_1096r_0111, s_0018, s_0150, s_0763_b, s_1091, s_1096)
   with Keq_r_0111 = 2.00364, Vmax_r_0111 = 3.41221, kmp_s_0018r_0111 = 0.549, kmp_s_1091r_0111 = 0.549, kms_s_0150r_0111 = 0.549, kms_s_0763_br_0111 = 0.549, kms_s_1096r_0111 = 0.549
   GENE_ASSOCIATION:YLR355C
28. acetolactate synthase: H+ [intracellular] [intracellular] + 2 pyruvate [intracellular] [intracellular] <=> 2-acetyllactic acid [intracellular] [intracellular] + carbon dioxide [intracellular] [intracellular]
   modifiers: 2-acetyllactic acid [intracellular] [intracellular], carbon dioxide [intracellular] [intracellular], H+ [intracellular] [intracellular], pyruvate [intracellular] [intracellular]
   rate = intracellular * function_28(Keq_r_0112, Vmax_r_0112, intracellular, kmp_s_0150r_0112, kmp_s_0470r_0112, kms_s_0763_br_0112, kms_s_1277r_0112, s_0150, s_0470, s_0763_b, s_1277)
   with Keq_r_0112 = 299.629, Vmax_r_0112 = 2.1714, kmp_s_0150r_0112 = 0.549, kmp_s_0470r_0112 = 1, kms_s_0763_br_0112 = 0.549, kms_s_1277r_0112 = 0.0605905
   GENE_ASSOCIATION:(YCL009C and YMR108W)
29. acetyl-CoA C-acetyltransferase: 2 acetyl-CoA [intracellular] [intracellular] <=> acetoacetyl-CoA [intracellular] [intracellular] + coenzyme A [intracellular] [intracellular]
   modifiers: acetoacetyl-CoA [intracellular] [intracellular], acetyl-CoA [intracellular] [intracellular], coenzyme A [intracellular] [intracellular]
   rate = intracellular * function_29(Keq_r_0118, Vmax_r_0118, intracellular, kmp_s_0374r_0118, kmp_s_0514r_0118, kms_s_0380r_0118, s_0374, s_0380, s_0514)
   with Keq_r_0118 = 1.1, Vmax_r_0118 = 0.125399, kmp_s_0374r_0118 = 0.549, kmp_s_0514r_0118 = 0.549, kms_s_0380r_0118 = 0.549
   GENE_ASSOCIATION:YPL028W
30. acetyl-Coa carboxylase: acetyl-CoA [intracellular] [intracellular] + ATP [intracellular] [intracellular] + bicarbonate [intracellular] [intracellular] <=> ADP [intracellular] [intracellular] + H+ [intracellular] [intracellular] + malonyl-CoA [intracellular] [intracellular] + phosphate [intracellular] [intracellular]
   modifiers: acetyl-CoA [intracellular] [intracellular], ADP [intracellular] [intracellular], ATP [intracellular] [intracellular], bicarbonate [intracellular] [intracellular], H+ [intracellular] [intracellular], malonyl-CoA [intracellular] [intracellular], phosphate [intracellular] [intracellular]
   rate = intracellular * function_30(Keq_r_0123, Vmax_r_0123, intracellular, kmp_s_0400r_0123, kmp_s_0763_br_0123, kmp_s_1005r_0123, kmp_s_1207r_0123, kms_s_0380r_0123, kms_s_0446r_0123, kms_s_0458r_0123, s_0380, s_0400, s_0446, s_0458, s_0763_b, s_1005, s_1207)
   with Keq_r_0123 = 0.950614, Vmax_r_0123 = 0.105501, kmp_s_0400r_0123 = 1.71907, kmp_s_0763_br_0123 = 0.549, kmp_s_1005r_0123 = 0.549, kmp_s_1207r_0123 = 0.549, kms_s_0380r_0123 = 0.549, kms_s_0446r_0123 = 1.09208, kms_s_0458r_0123 = 0.549
   GENE_ASSOCIATION:YMR207C or YNR016C
31. acetyl-CoA hydrolase: acetate [intracellular] [intracellular] + coenzyme A [intracellular] [intracellular] + H+ [intracellular] [intracellular] <=> acetyl-CoA [intracellular] [intracellular] + water [intracellular] [intracellular]
   modifiers: acetate [intracellular] [intracellular], acetyl-CoA [intracellular] [intracellular], coenzyme A [intracellular] [intracellular], H+ [intracellular] [intracellular], water [intracellular] [intracellular]
   rate = intracellular * function_31(Keq_r_0125, Vmax_r_0125, intracellular, kmp_s_0380r_0125, kmp_s_1434_br_0125, kms_s_0369r_0125, kms_s_0514r_0125, kms_s_0763_br_0125, s_0369, s_0380, s_0514, s_0763_b, s_1434_b)
   with Keq_r_0125 = 2.00364, Vmax_r_0125 = 26.9831, kmp_s_0380r_0125 = 0.549, kmp_s_1434_br_0125 = 0.549, kms_s_0369r_0125 = 0.549, kms_s_0514r_0125 = 0.549, kms_s_0763_br_0125 = 0.549
   GENE_ASSOCIATION:YBL015W

This is Stanford2013 - Kinetic model of yeast metabolic network (standard) (BioModels BIOMD0000000496).

Organism: Saccharomyces cerevisiae
Publication: PMID 24324546
Annotated as: GO:0008152, GO:1901576

Stanford2013 - Kinetic model of yeast metabolic network (standard)
Large-scale model construction based on a logical layering of data such as reaction fluxes, metabolite concentrations, and kinetic constants.
This model is described in the article:
Systematic construction of kinetic models from genome-scale metabolic networks.
Stanford NJ, Lubitz T, Smallbone K, Klipp E, Mendes P, Liebermeister W.
PLoS ONE 2013; 8(11): e79195
Abstract:
The quantitative effects of environmental and genetic perturbations on metabolism can be studied in silico using kinetic models. We present a strategy for large-scale model construction based on a logical layering of data such as reaction fluxes, metabolite concentrations, and kinetic constants. The resulting models contain realistic standard rate laws and plausible parameters, adhere to the laws of thermodynamics, and reproduce a predefined steady state. These features have not been simultaneously achieved by previous workflows. We demonstrate the advantages and limitations of the workflow by translating the yeast consensus metabolic network into a kinetic model. Despite crudely selected data, the model shows realistic control behaviour, a stable dynamic, and realistic response to perturbations in extracellular glucose concentrations. The paper concludes by outlining how new data can continuously be fed into the workflow and how iterative model building can assist in directing experiments.
[corrections made to the model compared to the paper, optional] (part 2 of 16)